MNXR181414: alcohol dehydrogenase [NAD(P)+]

Reaction: NADH + (2E)-geranial + H(+) = (1S,2S,4R)-endo-fenchol + NAD(+)
Mass and charge balanced.
Compounds:
- NADH (MNXM10; chebi:57945), C21H27N7O14P2, charge -2, SMILES NC(=O)C1=CN([C@@H]2O[C@H](COP(=O)([O-])OP(=O)([O-])OC[C@H]3O[C@@H](N4C=NC5=C4N=CN=C5N)[C@H](O)[C@@H]3O)[C@@H](O)[C@H]2O)C=CC1
- (2E)-geranial (MNXM1368412; chebi:16980), C10H16O, charge 0, SMILES CC(C)=CCC/C(C)=C/C=O
- H(+) (MNXM1; mnx:PROTON), H, charge 1, SMILES [H+]
- (1S,2S,4R)-endo-fenchol (MNXM1371317; chebi:15405), C10H18O, charge 0, SMILES CC1(C)[C@@H]2CC[C@@](C)(C2)[C@@H]1O
- NAD(+) (MNXM8; chebi:57540), C21H26N7O14P2, charge -1, SMILES NC(=O)C1=CC=C[N+]([C@@H]2O[C@H](COP(=O)([O-])OP(=O)([O-])OC[C@H]3O[C@@H](N4C=NC5=C4N=CN=C5N)[C@H](O)[C@@H]3O)[C@@H](O)[C@H]2O)=C1
EC numbers: 1.1.1.71 (alcohol dehydrogenase [NAD(P)(+)])

The same reaction in each source database:
- ModelSEED rxn36081 (alcohol dehydrogenase [NAD(P)+]; ALCOHOL-DEHYDROGENASE-NADP+-RXN.c.metaexp.CPD-685_GERANIAL_NAD_NADH; alcohol dehydrogenase [NAD(P)]; alcohol:NAD(P)+ oxidoreductase; aldehyde reductase (NADPH/NADH); retinal reductase): NAD + Fenchyl alcohol = NADH + H+ + Geranial
